Changes in DEGs and DAMs in the metabolic pathway of flavonoid biosynthesis of Chinese olive under sunburn stress
Transcriptomic and Metabolomic Analysis Reveals the Potential Roles of Polyphenols and Flavonoids in Response to Sunburn Stress in Chinese Olive (Canarium album). Yu Long, et al. Plants (Basel). 2024 Sep;13(17). PMC11397064, F5

Changes in DEGs and DAMs in the metabolic pathway of flavonoid biosynthesis of Chinese olive under sunburn stress. The pathway of flavonoid biosynthesis referring to the KEGG database (https://www.kegg.jp/kegg-bin/show_pathway?map00941) (accessed on 28 August 2023) [20]. Orange and blue colors indicate high and low expression levels of DEGs, while red and green colors represent the up- and down-accumulation of DAMs, respectively. No color indicates no significant change. Squares, circles, and triangles represent the comparisons of CK vs. MSI, CK vs. SSI, and MSI vs. SSI, respectively
